Swainston2016 - Reconstruction of human metabolic network (Recon 2.2) (BioModels MODEL1603150001): Transport, endoplasmic reticular (part 1 of 2)
Organism: Homo sapiens
154 reactions and 10 genes.

- 11-deoxycortisol [cytoplasm] <=> 11-deoxycortisol [endoplasmic reticulum]. 11-deoxycortisol intracellular transport, no gene assigned. unknown mechanism NJ
- 11-deoxycorticosterone [cytoplasm] <=> 11-deoxycorticosterone [endoplasmic reticulum]. 11-deoxycorticosterone intracellular transport, no gene assigned. unknown mechanism NJ
- 4-methylpentanal [cytoplasm] <=> 4-methylpentanal [endoplasmic reticulum]. 4-methylpentanal transport (ER), no gene assigned. PMID 8428987.
- 5alpha-Dihydrotestosterone glucuronide [cytoplasm] <=> 5alpha-Dihydrotestosterone glucuronide [endoplasmic reticulum]. glucuronidated compound transport, no gene assigned. unknown mechanism, however glucuronidated metabolites need to get out of the cell NJ
- 17beta-hydroxy-5alpha-androstan-3-one [endoplasmic reticulum] <=> 17beta-hydroxy-5alpha-androstan-3-one [cytoplasm]. 5 alpha dihydrotesterone intracellular transport, no gene assigned. PMID 12770731. specific mechanism not known, proton dependence for trans-mit transport has been suggested, however directionality and stoichiometry has not yet been elucidated. see PMID: 12770731 and others NJ
- 6beta-hydroxytestosterone [cytoplasm] <=> 6beta-hydroxytestosterone [endoplasmic reticulum]. hydroxylated testosterone transport, no gene assigned. unknown mechanism, inactivated testosterone transport to get out of cell NJ
- cholesta-5,7-dien-3beta-ol [endoplasmic reticulum] <=> cholesta-5,7-dien-3beta-ol [cytoplasm]. cholesterol precursor intracellular transport, no gene assigned. PMID 12770731. specific mechanism not known, proton dependence for trans-mit transport has been suggested, however directionality and stoichiometry has not yet been elucidated. see PMID: 12770731 and others NJ
- acetaldehyde [endoplasmic reticulum] <=> acetaldehyde [cytoplasm]. acetaldehyde reversible transport (ER), no gene assigned. PMID 9028626.
- acetyl-CoA(4-) [cytoplasm] <=> acetyl-CoA(4-) [endoplasmic reticulum]. acetyl-coa transport, encoded by SLC33A1 [HGNC:95]. PMID 12739170. transport between cytosol and Golgi/ER presumed presumed facilitated transport, but unknown co-substrates, see PMID: 12739170, Hirabayashi et al NJ changed name from ACCOArt to ACCOAtr for consistency - NCD
- 3alpha-hydroxy-5beta-androstan-17-one 3-glucosiduronic acid [cytoplasm] <=> 3alpha-hydroxy-5beta-androstan-17-one 3-glucosiduronic acid [endoplasmic reticulum]. glucuronidated compound transport, no gene assigned. unknown mechanism, however glucuronidated metabolites need to get out of the cell NJ
- S-adenosyl-L-homocysteine [cytoplasm] <=> S-adenosyl-L-homocysteine [endoplasmic reticulum]. S-Adenosyl-L-homocysteine intracellular diffusion, no gene assigned.
- S-adenosyl-L-methionine [cytoplasm] <=> S-adenosyl-L-methionine [endoplasmic reticulum]. S-Adenosyl-L-methionine intracellular diffusion, no gene assigned.
- androsterone 3-glucosiduronic acid [cytoplasm] <=> androsterone 3-glucosiduronic acid [endoplasmic reticulum]. glucuronidated compound transport (ER), no gene assigned.
- androsterone [endoplasmic reticulum] <=> androsterone [cytoplasm]. androsterone intracellular transport, no gene assigned. PMID 12770731. specific mechanism not known, proton dependence for trans-mit transport has been suggested, however directionality and stoichiometry has not yet been elucidated. see PMID: 12770731 and others NJ
- arachidonate [cytoplasm] <=> arachidonate [endoplasmic reticulum]. intracellular transport, no gene assigned. unknown mechanism, presumed diffusion NJ
- arachidonate [cytoplasm] + (R)-carnitine [endoplasmic reticulum] <=> (R)-carnitine [cytoplasm] + arachidonate [endoplasmic reticulum]. Utilized transport, no gene assigned. PMID 17466261.
- (R)-carnitine [cytoplasm] <=> (R)-carnitine [endoplasmic reticulum]. Active transport, no gene assigned. PMID 10460205, 1296165, 16288981, 17466261, 2199597, 6219439, 6361812, 8353366.
- (R)-carnitine [cytoplasm] + O-acetyl-L-carnitine [endoplasmic reticulum] <=> O-acetyl-L-carnitine [cytoplasm] + (R)-carnitine [endoplasmic reticulum]. Mitochondrial Carrier (MC) TCDB:2.A.29.8.3, encoded by SLC25A20 [HGNC:1421]. PMID 14598172, 1735445, 18406340, 1988962, 2351134, 2355017, 6361812, 7892212, 8132483.
- (R)-carnitine [cytoplasm] + O-palmitoyl-L-carnitine [endoplasmic reticulum] <=> O-palmitoyl-L-carnitine [cytoplasm] + (R)-carnitine [endoplasmic reticulum]. Facilitated diffusion, no gene assigned. PMID 14598172, 1735445, 18406340, 1988962, 2351134, 2355017, 6361812, 7892212, 8132483.
- (R)-carnitine [cytoplasm] + O-palmitoleoylcarnitine [endoplasmic reticulum] <=> (R)-carnitine [endoplasmic reticulum] + O-palmitoleoylcarnitine [cytoplasm]. Facilitated diffusion, no gene assigned. PMID 14598172, 1735445, 18406340, 1988962, 2351134, 2355017, 6361812, 7892212, 8132483.
- (R)-carnitine [cytoplasm] + O-linoelaidylcarnitine [endoplasmic reticulum] <=> (R)-carnitine [endoplasmic reticulum] + O-linoelaidylcarnitine [cytoplasm]. Facilitated diffusion, no gene assigned. PMID 14598172, 1735445, 18406340, 1988962, 2351134, 2355017, 6361812, 7892212, 8132483.
- (R)-carnitine [cytoplasm] + O-malonylcarnitine [endoplasmic reticulum] <=> (R)-carnitine [endoplasmic reticulum] + O-malonylcarnitine [cytoplasm]. Facilitated diffusion, no gene assigned. PMID 14598172, 1735445, 18406340, 1988962, 2351134, 2355017, 6361812, 7892212, 8132483.
- (R)-carnitine [endoplasmic reticulum] + palmitate [cytoplasm] <=> (R)-carnitine [cytoplasm] + palmitate [endoplasmic reticulum]. Utilized transport, no gene assigned. PMID 17466261.
- (R)-carnitine [endoplasmic reticulum] + oleate [cytoplasm] <=> (R)-carnitine [cytoplasm] + oleate [endoplasmic reticulum]. Utilized transport, no gene assigned. PMID 17466261.
- (R)-carnitine [endoplasmic reticulum] + all-cis-octadeca-6,9,12,15-tetraenoic acid [cytoplasm] <=> (R)-carnitine [cytoplasm] + all-cis-octadeca-6,9,12,15-tetraenoic acid [endoplasmic reticulum]. Utilized transport, no gene assigned. PMID 17466261.
- (R)-carnitine [endoplasmic reticulum] + linoleate [cytoplasm] <=> (R)-carnitine [cytoplasm] + linoleate [endoplasmic reticulum]. Utilized transport, no gene assigned. PMID 17466261.
- (R)-carnitine [cytoplasm] + gamma-linolenate [endoplasmic reticulum] => (R)-carnitine [endoplasmic reticulum] + gamma-linolenate [cytoplasm]. Utilized transport, no gene assigned. PMID 17466261.
- (R)-carnitine [endoplasmic reticulum] + palmitoleate [cytoplasm] <=> (R)-carnitine [cytoplasm] + palmitoleate [endoplasmic reticulum]. Utilized transport, no gene assigned. PMID 17466261.
- (R)-carnitine [cytoplasm] + alpha-linolenate [endoplasmic reticulum] => (R)-carnitine [endoplasmic reticulum] + alpha-linolenate [cytoplasm]. Utilized transport, no gene assigned. PMID 17466261.
- (R)-carnitine [cytoplasm] + all-cis-icosa-8,11,14-trienoate [endoplasmic reticulum] => (R)-carnitine [endoplasmic reticulum] + all-cis-icosa-8,11,14-trienoate [cytoplasm]. Utilized transport, no gene assigned. PMID 17466261.
- oleate [cytoplasm] <=> oleate [endoplasmic reticulum]. Transport of octadecenoyl coA into the enterocytes, encoded by FABP1 [HGNC:3555]. PMID 9054409, 20522896, 19280719, 9082452, 9555061. crystal structure of LFAB revealed 2 binding sites (in contrast to IFAB which has 1:1 stoichiometry) for oleate (PMID: 9054409). LFAB is expressed in liver, kidney, intestine, pancreas, stomach and lung (PMCID: PMC2670638). Once the long chain fatty acids enter the enterocytes, bind to the FABP reversibly, for transport into the E.R. to reconstitute triacylglycerols (PMID: 20522896, PMID: 19280719).
- palmitate [endoplasmic reticulum] => palmitate [cytoplasm]. palmitate ER export, no gene assigned.
- protein-linked asparagine residue (N-glycosylation site) [endoplasmic reticulum] <=> protein-linked asparagine residue (N-glycosylation site) [lysosome]. Asn-X-Ser/Thr transport (from ER to lysosome), no gene assigned. PMID 10823827, 12845534.
- bis(beta-glucosyluronate)bilirubin [cytoplasm] <=> bis(beta-glucosyluronate)bilirubin [endoplasmic reticulum]. glucuronidated compound transport, no gene assigned. unknown mechanism, however glucuronidated metabolites need to get out of the cell NJ
- mono(glucosyluronic acid)bilirubin(2-) [cytoplasm] <=> mono(glucosyluronic acid)bilirubin(2-) [endoplasmic reticulum]. glucuronidated compound transport, no gene assigned. unknown mechanism, however glucuronidated metabolites need to get out of the cell NJ
- bilirubin(2-) [cytoplasm] <=> bilirubin(2-) [endoplasmic reticulum]. lipid, flip-flop intracellular transport, no gene assigned. PMID 12840657. cholesterol precursor, transport by "diffusion" -> actually beleived to be flip-flop mechanism (PMID: 12840657). NJ
- sodium(1+) [cytoplasm] + bilirubin(2-) [cytoplasm] <=> bilirubin(2-) [endoplasmic reticulum] + sodium(1+) [endoplasmic reticulum]. Resistance-Nodulation-Cell Division (RND) TCDB:2.A.65.1.1, encoded by CP [HGNC:2295]. PMID 11023036, 1554704, 18021224, 4553030, 8725559.
- phosphate [cytoplasm] + sodium(1+) [cytoplasm] <=> phosphate [endoplasmic reticulum] + sodium(1+) [endoplasmic reticulum]. Utilized transport, no gene assigned. PMID 17466261.
- benzoate [cytoplasm] <=> benzoate [endoplasmic reticulum]. Benzene transporter, endoplasmic reticulum, no gene assigned.
- phosphate [cytoplasm] + diphosphate(3-) [cytoplasm] + carbamoyl phosphate(2-) [cytoplasm] <=> carbamoyl phosphate(2-) [endoplasmic reticulum] + phosphate [endoplasmic reticulum] + diphosphate(3-) [endoplasmic reticulum]. carbamoyl phosphate transport, endoplasmic reticulum, no gene assigned. PMID 12192101, 8384451.
- diphosphate(3-) [cytoplasm] <=> diphosphate(3-) [endoplasmic reticulum]. Diphosphate transporter, endoplasmic reticulum, no gene assigned.
- diphosphate(3-) [cytoplasm] + phosphate [endoplasmic reticulum] <=> phosphate [cytoplasm] + diphosphate(3-) [endoplasmic reticulum]. Utilized transport, no gene assigned. PMID 8691743.
- N-acylsphingosine [cytoplasm] <=> N-acylsphingosine [endoplasmic reticulum]. ceramide transport protein, encoded by CERT1 [HGNC:2205]. PMID 12803919, 14685229, 15596449, 15907394. non-vesicular intracellular transport of ceramide
- D-glucosyl-N-acylsphingosine [cytoplasm] <=> D-glucosyl-N-acylsphingosine [endoplasmic reticulum]. ceramide transport protein, encoded by CERT1 [HGNC:2205]. PMID 12803919, 14685229, 15596449, 15907394. non-vesicular intracellular transport of glucocerebroside
- choline [endoplasmic reticulum] <=> choline [cytoplasm]. choline intracellular transport, no gene assigned. unknown mechanism NJ
- CO2 [cytoplasm] <=> CO2 [endoplasmic reticulum]. CO2 endoplasmic reticular transport via diffusion, no gene assigned.
- coenzyme A(4-) [cytoplasm] <=> coenzyme A(4-) [endoplasmic reticulum]. COA transporter, endoplasmic reticulum, no gene assigned.
- cortisol [cytoplasm] <=> cortisol [endoplasmic reticulum]. cortisol intracellular transport, no gene assigned. unknown mechanism NJ
- corticosterone [cytoplasm] <=> corticosterone [endoplasmic reticulum]. corticosterone intracellular transport, no gene assigned. unknown mechanism NJ
- diglyceride [endoplasmic reticulum] => diglyceride [cytoplasm]. diacylglycerol ER export, no gene assigned.
- dehydroepiandrosterone [endoplasmic reticulum] <=> dehydroepiandrosterone [cytoplasm]. Dehydroepiandrosterone transport (EC 2.8.2.2), no gene assigned. PMID 11535246, 1588921.
- hydroxylated ebastine [endoplasmic reticulum] <=> hydroxylated ebastine [cytoplasm]. xenobiotic transport, no gene assigned. unknown mechanism, related cyp P450 metabolism reactions NJ
- Ebastine [endoplasmic reticulum] <=> Ebastine [cytoplasm]. xenobiotic transport, no gene assigned. unknown mechanism, related cyp P450 metabolism reactions NJ
- 17beta-estradiol 3-glucosiduronic acid [cytoplasm] <=> 17beta-estradiol 3-glucosiduronic acid [endoplasmic reticulum]. glucuronidated compound transport, no gene assigned. unknown mechanism, however glucuronidated metabolites need to get out of the cell NJ
- 17beta-estradiol [endoplasmic reticulum] <=> 17beta-estradiol [cytoplasm]. estradiol intracellular transport, no gene assigned. PMID 12770731. specific mechanism not known, proton dependence for trans-mit transport has been suggested, however directionality and stoichiometry has not yet been elucidated. see PMID: 12770731 and others NJ
- 16-Glucuronide-estriol [cytoplasm] <=> 16-Glucuronide-estriol [endoplasmic reticulum]. glucuronidated compound transport, no gene assigned. unknown mechanism, however glucuronidated metabolites need to get out of the cell NJ
- Estriol c [endoplasmic reticulum] <=> Estriol c [cytoplasm]. estriol intracellular transport, no gene assigned. PMID 12770731. specific mechanism not known, proton dependence for trans-mit transport has been suggested, however directionality and stoichiometry has not yet been elucidated. see PMID: 12770731 and others NJ
- Estrone glucuronide [cytoplasm] <=> Estrone glucuronide [endoplasmic reticulum]. glucuronidated compound transport, no gene assigned. unknown mechanism, however glucuronidated metabolites need to get out of the cell NJ
- Estrone cytosol [endoplasmic reticulum] <=> Estrone cytosol [cytoplasm]. estrone intracellular transport, no gene assigned. PMID 12770731. specific mechanism not known, proton dependence for trans-mit transport has been suggested, however directionality and stoichiometry has not yet been elucidated. see PMID: 12770731 and others NJ
- FADH2(2-) [cytoplasm] => FADH2(2-) [endoplasmic reticulum]. FADH2 transporter, endoplasmic reticulum, no gene assigned. diffusion - but unidirectional uptake into ER (to avoid loops w/ NAD/NADP) NJ
- FAD [endoplasmic reticulum] => FAD [cytoplasm]. FAD transporter, endoplasmic reticulum, no gene assigned. diffusion - but unidirectional output from ER (to avoid loops w/ NAD/NADP) NJ
- formate [cytoplasm] <=> formate [endoplasmic reticulum]. FOR transporter, endoplasmic reticulum, no gene assigned.
- D-glucopyranose 6-phosphate(2-) [cytoplasm] <=> D-glucopyranose 6-phosphate(2-) [endoplasmic reticulum]. glucose 6-phosphate endoplasmic reticular transport via diffusion, encoded by SLC37A4 [HGNC:4061]. PMID 11032333, 11140953, 11879177, 9428641.
- N-acetyl-D-glucosaminylphosphatidylinositol [cytoplasm] => N-acetyl-D-glucosaminylphosphatidylinositol [endoplasmic reticulum]. glucosaminyl-acylphosphatidylinositol ER flippase, no gene assigned. PMID 14517336.
- D-glucurono-6,3-lactone [cytoplasm] <=> D-glucurono-6,3-lactone [endoplasmic reticulum]. D-glucurono-6,3-lactone transport, endoplasmic reticulum, no gene assigned. PMID 3779687.
- D-glucopyranose [cytoplasm] <=> D-glucopyranose [endoplasmic reticulum]. glucose transport, endoplasmic reticulum, no gene assigned. PMID 11879177.
- D-glucuronate [cytoplasm] => D-glucuronate [endoplasmic reticulum]. glucuronate endoplasmic reticular transport, no gene assigned.
- L-glutamate(1-) [cytoplasm] <=> L-glutamate(1-) [endoplasmic reticulum]. intracellular transport, no gene assigned. unknown mechanism, needed to transport glu-L out of ER in conversion of leuktrC4-> leuktrD4 NJ
- glutathionate(1-) [cytoplasm] <=> glutathionate(1-) [endoplasmic reticulum]. glutathione transport via diffusion, no gene assigned. unknown mechanism - NJ
- L-gulono-1,4-lactone [cytoplasm] => L-gulono-1,4-lactone [endoplasmic reticulum]. gulonolactone endoplasmic reticular transport, no gene assigned. PMID 11458272.
- L-gulonate [endoplasmic reticulum] => L-gulonate [cytoplasm]. L-gulonate endoplasmic reticular export, no gene assigned.
- H2O [cytoplasm] <=> H2O [endoplasmic reticulum]. H2O endoplasmic reticulum transport, no gene assigned.
- 4,17 dihydroxy estradiol [cytoplasm] <=> 4,17 dihydroxy estradiol [endoplasmic reticulum]. hydroxylated estrogen derivative transport, no gene assigned. unknown mechanism, hydroxylated (inactivated) estrogen derivative needs to be transported out of the cell NJ
- H+ [cytoplasm] <=> H+ [endoplasmic reticulum]. H transporter, endoplasmic reticulum, no gene assigned.
- isopentenyl diphosphate(3-) [endoplasmic reticulum] <=> isopentenyl diphosphate(3-) [cytoplasm]. Isopentenyl diphosphate transport (ER) (EC 5.3.3.2), no gene assigned. PMID 11111079.
- leukotriene A4(1-) [cytoplasm] <=> leukotriene A4(1-) [endoplasmic reticulum]. leukotriene intracellular transport, no gene assigned. unknown mechanism, presumed diffusion NJ
- leukotriene B4(1-) [cytoplasm] <=> leukotriene B4(1-) [endoplasmic reticulum]. leukotriene intracellular transport, no gene assigned. unknown mechanism, presumed diffusion NJ
- leukotriene D4 [cytoplasm] <=> leukotriene D4 [endoplasmic reticulum]. leukotriene intracellular transport, no gene assigned. unknown mechanism, presumed diffusion NJ